Reaction: benzyl alcohol + a 6-O-(beta-D-xylopyranosyl)-beta-D-glucopyranose = benzyl beta-primeveroside + H2O
Mass and charge balanced.
Compounds:
- benzyl alcohol (MNXM562; chebi:17987), C7H8O, charge 0, SMILES OCC1=CC=CC=C1
- a 6-O-(beta-D-xylopyranosyl)-beta-D-glucopyranose (MNXM735231; chebi:16405), C11H20O10, charge 0, SMILES O[C@@H]1[C@@H](O)[C@H](O)O[C@H](CO[C@@H]2OC[C@@H](O)[C@H](O)[C@H]2O)[C@H]1O
- benzyl beta-primeveroside (MNXM97930; chebi:136548), C18H26O10, charge 0, SMILES O[C@@H]1[C@@H](O)[C@H](OCC2=CC=CC=C2)O[C@H](CO[C@@H]2OC[C@@H](O)[C@H](O)[C@H]2O)[C@H]1O
- H2O (WATER; mnx:WATER), H2O, charge 0, SMILES [H]O[H]

The same reaction in each source database:
- MetaCyc: benzyl beta-primeveroside + H2O => benzyl alcohol + primeverose
- ModelSEED: H2O + benzyl alcohol 6-O-beta-D-xylopyranosyl-beta-D-glucopyranoside = Phenylcarbinol + beta-Primeverose

Names: benzyl alcohol beta-primeverosidase; beta-primeverosidase
EC numbers: 3.2.1.149 (beta-primeverosidase)
Source identifiers: MetaCyc RXN-13693, ModelSEED rxn43897
MetaNetX MNXR118250
